Defective F8 cleavage by thrombin

Organism: Homo sapiens
Source: Reactome R-HSA-9672391

Part of: Defective factor VIII causes hemophilia A

In normal human plasma, thrombin cleaves factor VIII (FVIII) after arginine residues 391 (A1-A2 domain junction) and 759 (A2-B domain junction) to yield heavy chain fragments and at R1708 (a3-A3 junction) to yield the light chain fragment (Eaton D et al. 1986; Hill-Eubanks DC et al. 1989). Mutations affecting arginine residues located at the thrombin cleavage sites of factor VIII protein result in mild/moderate hemophilia A (HA) (Pattinson JK et al. 1990; Arai M et al. 1990; Schwaab R et al. 1991). The Reactome event describes failed thrombin-mediated activation of HA-associated FVIII variants (R391C, R391H, S392L, R1708C and R1708H) due to defects at or close to thrombin cleavage sites.
References, PMID: 2109644, 2505252, 1851341, 8052958, 19240027, 3082357, 15705787, 2104766, 1973901

Steps:

1. F8 variant is not cleaved by thrombin
In normal human plasma factor VIII (FVIII) complexed to von Willibrand factor (vWF) is cleaved into several smaller polypeptides that remain associated. While several proteases are capable of catalyzing these cleavages in vitro, only thrombin is active on FVIII:vWF complexes under physiological conditions (Eaton D et al. 1986; Hill-Eubanks DC et al. 1989; Lollar P et al. 1988; Pieters et al. 1989). Thrombin cleaves FVIII after arginine residues 391 (A1-A2 domain junction) and 759 (A2-B domain junction) to yield heavy chain fragments and at R1708 (a3-A3 junction) to yield the light chain fragment (Eaton D et al. 1986; Hill-Eubanks DC et al. 1989; Kaufman et al 1997). Cleavage at R759 is rapid relative to the other two sites and results in the liberation of the B domain or its fragments from the factor VIII heavy chain (Hill-Eubanks DC & Lollar P 1990). The cleavage at R759 is thought to facilitate cleavages at R391 and R1701, which lead to FVIII activation (Newell JL & Fay PJ 2007). Cleavage at R391 exposes a cryptic functional factor IXa-interactive site in the A2 domain (Fay PJ et al. 2001). Proteolysis at R1708 results in the release of the acidic polypeptide (a3 subdomain) on the aminoterminal side of the A3 domain of the light chain. However, as this polypeptide mediates the association of FVIII with vWF, the active factor VIII dissociates from vWF. Thus, cleavage after R1708 is required to release the active FVIIIa from vWF (Lollar P et al. 1988; O'Brien DP & Tuddenham EG 1989; Aly AM & Hoyer LW 1992). The active FVIIIa acts as a cofactor for factor IXa that converts factor X to the activated form Xa and eventually leads to the formation of a blood clot.
Mutations affecting arginine residues located at the thrombin cleavage sites result in mild/moderate hemophilia A (HA) (Pattinson JK et al. 1990; Arai M et al. 1990; Schwaab R et al. 1991). Substitution of Arg391 was reported to impair thrombin cleavage of the heavy chain (Shima M et al. 1989; Arai M et al. 1989; O'Brien DP et al. 1990; Nogami K et al. 2005). Similarly, substitution of R1708 prevents cleavage of the FVIII light chain by thrombin (O'Brien DP & Tuddenham EG 1989; Arai M et al. 1990; Newell JL1 & Fay PJ 2009). The substitution of arginine for cysteine at position 1708 (FVIII R1708C, also known as East Hartford, FVIII-EH) has been identified in 5% of all patients with HA (Lazarchick and Hoyer 1978). Uncleaved FVIII R1708C variant was not released from vWF and thereby blocked procoagulant function of FVIII (O'Brien DP & Tuddenham EG 1989; Aly AM & Hoyer LW 1992). The incubation of plasma of FVIII R1708C hemophilic patients with cysteamine, a small aminothiol endogenously derived from coenzyme A degradation, caused dose- and time-dependent increases in FVIII activity and restored light chain cleavage by thrombin (Aly AM et al 1992). It has been suggested that C1708 is present in a disulfide bond which is converted by cysteamine treatment to a positively charged lysine analogue recovering the thrombin cleavage site (Aly AM et al 1992; Gallego-Villar L et al. 2017). In addition, mutations close to thrombin cleavage sites may also disrupt the activation of FVIII (Johnson DJ et al. 1994; Mumford AD et al. 2002). For example, FVIII Y365C variant plasma showed delayed thrombin activation and a greater subsequent rate of decay than wild-type FVIII (Mumford AD et al. 2002). This hypothesis is supported by the observations that the mutation Y365F, generated by site directed mutagenesis, results in a delayed thrombin-mediated activation of FVIII, because sulfation of this residue is crucial for thrombin cleavage at position 391 (Michnick DA et al. 1994). The Reactome event describes failed thrombin-mediated activation of HA-associated FVIII variants (such as R391C, R391H, S392L) due to defects at or close to thrombin cleavage sites.
Failed reaction: it does not take place, and no products form. Normal inputs: FVIII variant:vWF multimer
Location: extracellular region
Defective catalyst: FIIa, lacking its normal serine-type endopeptidase activity (EC 3.4.21.-)
Where:
  FVIII variant:vWF multimer = complex of F8 thrombin cleavage site variant, 50 VWF(764-2813)
  F8 thrombin cleavage site variant = any of FVIII heavy chain thrombin cleavage site variants, FVIII light chain thrombin cleavage site variants
  FVIII heavy chain thrombin cleavage site variants = complex of F8(1668-2351), F8 heavy chain thrombin cleavage site variants
  F8 heavy chain thrombin cleavage site variants = any of F8 R391C, F8 R391H, F8 S392L, F8 Y365C
  FVIII light chain thrombin cleavage site variants = complex of F8 light chain thrombin cleavage site variants, F8(20-1332)
  F8 light chain thrombin cleavage site variants = any of F8 R1708C, F8 R1708H
  FIIa = complex of 6 Ca2+, F2(364-622), F2(315-363)
References, PMID: 2506948, 2109644, 1851341, 8052958, 19240027, 1569180, 11278520, 3134349, 2499363, 2505252, 2120219, 9607108, 28643139, 3082357, 15705787, 8051097, 2104766, 1973901, 12139751, 2502206, 1569181
Follows, from another pathway: FII -> FIIa + FII activation peptide (FVa:FXa catalyst) (in Initiation of coagulation cascade); factor VIII + von Willebrand factor multimer -> factor VIII:von Willibrand factor multimer (in Amplification and propagation of coagulation cascade)

Genes (3): F2, F8, VWF